# MerR family transcriptional regulator, activator of bmr gene
KEGG ortholog K19575
Symbol: bmrR

[Functional classification]
KEGG Orthology (KO) > Brite Hierarchies > Protein families: genetic information processing > Transcription factors
Transcription factors > Prokaryotic type > Helix-turn-helix > MerR family

[Genes in model organisms]
Bacillus subtilis subsp. subtilis 168: bmrR

[Cross-references]
COG: COG0789 COG4978

[References]
Ahmed M et al. A protein that activates expression of a multidrug efflux transporter upon binding the transporter substrates. J Biol Chem 269:28506-13 (1994) PMID:7961792
